A compound

## Properties
  Formula: C9H8O2
  Exact mass: 148.0524
  Mol weight: 148.16

## Reactions
  2 2-Indanone + Oxygen + 2 NADH + 2 H+ <=> 2 this compound + 2 NAD+ (R05437, EC 1.14.12.-)
  2 2-Indanone + Oxygen + 2 NADPH + 2 H+ <=> 2 this compound + 2 NADP+ (R05438, EC 1.14.12.-)
  CO2 <=> this compound (R05539)
  this compound <=> Catechol (R07803)

## Pathways
  Polycyclic aromatic hydrocarbon degradation (map00624)
  Microbial metabolism in diverse environments (map01120)

The compound described above: 3-Isochromanone
KEGG compound C07728
Also called: 1,4-Dihydro-3H-2-benzopyran-3-one

## Cross-references
  CAS: 4385-35-7
  PubChem: 9930
  NIKKAJI: J13.284E
